Reaction: UDP-alpha-D-glucose:4-O-[(1-D-ribitylphospho)n-(1-D-ribitylphospho)-(2R)-1-glycerophospho]-N-acetyl-beta-D-mannosaminyl-(1->4)-N-acetyl-alpha-D-glucosaminyl-diphospho-ditrans,octacis-undecaprenol beta-D-glucosyltransferase (configuration-inverting)
KEGG reaction R12036

[Equation]
n UDP-glucose + 4-O-[(1-D-Ribitylphospho)n-(1-D-ribitylphospho)-(2R)-1-glycerophospho]-N-acetyl-beta-D-mannosaminyl-(1->4)-N-acetyl-alpha-D-glucosaminyl-diphospho-ditrans,octacis-undecaprenol <=> n UDP + 4-O-[(2-beta-D-Glucosyl-1-D-ribitylphospho)n-(1-D-ribitylphospho)-(2R)-1-glycerophospho]-N-acetyl-beta-D-mannosaminyl-(1->4)-N-acetyl-alpha-D-glucosaminyl-diphospho-ditrans,octacis-undecaprenol

[Compounds]
UDP (C00015, C9H14N2O12P2)
UDP-glucose (C00029, C15H24N2O17P2)
4-O-[(1-D-Ribitylphospho)n-(1-D-ribitylphospho)-(2R)-1-glycerophospho]-N-acetyl-beta-D-mannosaminyl-(1->4)-N-acetyl-alpha-D-glucosaminyl-diphospho-ditrans,octacis-undecaprenol (C21504, C79H136N2O29P4(C5H11O7P)n)
4-O-[(2-beta-D-Glucosyl-1-D-ribitylphospho)n-(1-D-ribitylphospho)-(2R)-1-glycerophospho]-N-acetyl-beta-D-mannosaminyl-(1->4)-N-acetyl-alpha-D-glucosaminyl-diphospho-ditrans,octacis-undecaprenol (C21869, C79H136N2O29P4(C11H21O12P)n)

[Enzymes]
poly(ribitol-phosphate) beta-glucosyltransferase (EC 2.4.1.53)

[Orthologs]
poly(ribitol-phosphate) beta-glucosyltransferase (tarQ, K22709)

[Comment]
Same as: R12866

[Cross-references]
RHEA: 10071
